A compound

Properties:
  Formula: C3H8O10P2
  Exact mass: 265.9593
  Mol weight: 266.04

Reactions:
  D-Glyceraldehyde 3-phosphate + Orthophosphate + NAD+ <=> this compound + NADH + H+ (R01061, EC 1.2.1.12, 1.2.1.59)
  D-Glyceraldehyde 3-phosphate + Orthophosphate + NADP+ <=> this compound + NADPH + H+ (R01063, EC 1.2.1.13, 1.2.1.59)
  ATP + 3-Phospho-D-glycerate <=> ADP + this compound (R01512, EC 2.7.2.3)
  this compound + H2O <=> 3-Phospho-D-glycerate + Orthophosphate (R01515, EC 3.6.1.7)
  GTP + 3-Phospho-D-glycerate <=> GDP + this compound (R01517, EC 2.7.2.10)
  this compound + D-Glucose 1-phosphate <=> 3-Phospho-D-glycerate + alpha-D-Glucose 1,6-bisphosphate (R01660, EC 2.7.1.106)
  this compound <=> 2,3-Bisphospho-D-glycerate (R01662, EC 5.4.2.4)
  this compound + Polyphosphate <=> 3-Phospho-D-glycerate + Polyphosphate (R02188, EC 2.7.4.17)

Pathways:
  Glycolysis / Gluconeogenesis (map00010)
  Carbon fixation in photosynthetic organisms (map00710)
  Biosynthesis of plant secondary metabolites (map01060)
  Biosynthesis of phenylpropanoids (map01061)
  Biosynthesis of terpenoids and steroids (map01062)
  Biosynthesis of alkaloids derived from shikimate pathway (map01063)
  Metabolic pathways (map01100)
  Biosynthesis of secondary metabolites (map01110)
  Microbial metabolism in diverse environments (map01120)
  Carbon metabolism (map01200)
  Biosynthesis of amino acids (map01230)
  Diabetic cardiomyopathy (map05415)

Modules:
  Glycolysis (Embden-Meyerhof pathway), glucose => pyruvate (M00001)
  Glycolysis, core module involving three-carbon compounds (M00002)
  Gluconeogenesis, oxaloacetate => fructose-6P (M00003)
  Reductive pentose phosphate cycle (Calvin cycle) (M00165)
  Semi-phosphorylative Entner-Doudoroff pathway, gluconate => glycerate-3P (M00308)
  Galactonate degradation, De Ley-Doudoroff pathway, galactonate => glycerate-3P (M00552)

This compound is 3-Phospho-D-glyceroyl phosphate.
KEGG compound C00236
Also called: 1,3-Bisphospho-D-glycerate; (R)-2-Hydroxy-3-(phosphonooxy)-1-monoanhydride with phosphoric propanoic acid; D-Glycerate 1,3-diphosphate

Cross-references:
  CAS: 38168-82-0
  PubChem: 3535
  ChEBI: 16001
  KNApSAcK: C00019552
  PDB-CCD: X15[PDBj]
  J-GLOBAL: J40.060B
